A lipid-related gene of Homo sapiens (LIPID MAPS Proteome Database).

EC Number: 2.3.1.16
Summary: This gene encodes an enzyme operative in the beta-oxidation system of the peroxisomes. Deficiency of this enzyme leads to pseudo-Zellweger syndrome. Alternative splicing results in multiple transcript variants. [provided by RefSeq, Jul 2008]
Catalytic Activity: Acyl-CoA + acetyl-CoA = CoA + 3-oxoacyl-CoA.
Induction: Peroxisomal thiolase is markedly induced (at the level of transcription) by various hypolipidemic compounds in parallel with the other two enzymes of the peroxisomal beta-oxidation system.
Pathway: Lipid metabolism; fatty acid metabolism.
Similarity: Belongs to the thiolase family.
Subcellular Location: Peroxisome.
Subunit: Homodimer.
KEGG pathways: PPAR signaling pathway; Peroxisome
BioCyc pathways: ketolysis
Reactome pathways: alpha-linolenic acid (ALA) metabolism
GO function: acetyl-CoA C-acyltransferase activity (IEA); palmitoyl-CoA oxidase activity (IMP)
GO process: alpha-linolenic acid metabolic process (TAS); bile acid metabolic process (IMP); cellular lipid metabolic process (TAS); fatty acid beta-oxidation (IMP); fatty acid beta-oxidation using acyl-CoA oxidase (TAS); small molecule metabolic process (TAS); unsaturated fatty acid metabolic process (TAS); very long-chain fatty acid metabolic process (IMP)
GO component: intracellular membrane-bounded organelle (IDA); membrane (IDA); peroxisomal matrix (TAS); peroxisome (IDA)
Domains: Thiolase; Thiolase, C-terminal; Thiolase, N-terminal; Thiolase, active site; Thiolase, acyl-enzyme intermediate active site; Thiolase, conserved site; Thiolase-like; Thiolase-like, subgroup

This is ACAA1, acetyl-CoA acyltransferase 1 (Homo sapiens).